Reaction: 1-Acyl-sn-glycero-3-phosphocholine + H2O = Acylglycerol + phosphocholine
Not balanced or not checked.
Compounds:
- 1-Acyl-sn-glycero-3-phosphocholine (MNXM1107999; sabiorkM:7169), C9H20NO7P*, charge 1, SMILES [*]C(=O)OCC(O)COP(=O)(O)OCC[N+](C)(C)C
- H2O (WATER; mnx:WATER), H2O, charge 0, SMILES [H]O[H]
- Acylglycerol (MNXM1137645; sabiorkM:5866), C4H7O4*, charge 0, SMILES [*]C(=O)OCC(O)CO
- phosphocholine (MNXM229; chebi:295975), C5H13NO4P, charge -1, SMILES C[N+](C)(C)CCOP(=O)([O-])[O-]

The same reaction in each source database:
- SABIO-RK: H2O + 1-Acyl-sn-glycero-3-phosphocholine = Choline phosphate + Acylglycerol

Names: glycerophosphocholine cholinephosphodiesterase
EC numbers: 3.1.4.38 (glycerophosphocholine cholinephosphodiesterase)
Source identifiers: SABIO-RK 15431
MetaNetX MNXR194874
